MNXR96700: CHOLESTTDe vesicular transport

Reaction: cholesterol (MNXM726122) [side 1] = cholesterol (MNXM726122) [side 2]
Mass and charge balanced. Transport between compartments.
Compounds:
- cholesterol (MNXM726122; chebi:16113), C27H46O, charge 0, SMILES CC(C)CCC[C@@H](C)[C@H]1CC[C@H]2[C@@H]3CC=C4C[C@@H](O)CC[C@]4(C)[C@H]3CC[C@]12C

The same reaction in each source database:
- BiGG CHOLESTTDe (CHOLESTTDe vesicular transport): Chsterol c [extracellular] = Chsterol c [cytosol]
- BiGG CHSTEROLt1 (Cholesterol intracellular transport): Chsterol c [mitochondrion] = Chsterol c [lysosome]
- BiGG CHSTEROLt2 (Cholesterol intracellular transport): Chsterol c [mitochondrion] = Chsterol c [endoplasmic reticulum]
- BiGG CHSTEROLt3 (Cholesterol intracellular transport): Chsterol c [mitochondrion] = Chsterol c [cytosol]
- BiGG CHSTEROLtrc (Transport of cholesterol into the cytosol): Chsterol c [cytosol] = Chsterol c [endoplasmic reticulum]
- BiGG EX_chsterol_e (Cholesterol exchange): Chsterol c [model boundary] = Chsterol c [extracellular]
- BiGG HMR_1916 (HMR 1916): Chsterol c [Golgi] = Chsterol c [cytosol]
- BiGG r1051 (Vesicular Transport): Chsterol c [endoplasmic reticulum] = Chsterol c [lysosome]
- BiGG r1052 (Vesicular transport): Chsterol c [cytosol] = Chsterol c [lysosome]
- Rhea 39747: cholesterol(in) = cholesterol(out)
- ModelSEED rxn39202 (TrnRxn_cpd00160): Cholesterol [inside] = Cholesterol [outside]
- VMH CHOLESTTDe: cholesterol [cytosol] => cholesterol [extracellular]
- VMH CHSTEROLt1: cholesterol [lysosome] => cholesterol [mitochondrion]
- VMH CHSTEROLt2: cholesterol [endoplasmic reticulum] => cholesterol [mitochondrion]
- VMH CHSTEROLt3: cholesterol [cytosol] => cholesterol [mitochondrion]
- VMH CHSTEROLtrc: cholesterol [endoplasmic reticulum] => cholesterol [cytosol]
- VMH CHSTEROLup: cholesterol [extracellular] => cholesterol [cytosol]
- VMH HMR_1916: cholesterol [cytosol] => cholesterol [Golgi]
- VMH HMR_1925: Cholesterol-Star [cytosol] => Cholesterol-Star [mitochondrion]
- VMH r1050: cholesterol [extracellular] => cholesterol [cytosol]
- VMH r1051: cholesterol [lysosome] => cholesterol [endoplasmic reticulum]
- VMH r1052: cholesterol [lysosome] => cholesterol [cytosol]
